Organism: Homo sapiens
Source: miRTarBase
Content: experimentally tested microRNA to target interactions; genes are those of the organism named

Weak evidence from HITS-CLIP, PMID 19536157 (2):
RPL14 VPREB1

Weak evidence from HITS-CLIP, PMID 27418678 (1):
- NMNAT2 (nicotinamide nucleotide adenylyltransferase 2)

Weak evidence from PAR-CLIP, PMID 20371350 (5):
CACNA1B, PCYT2, RUNX1, MARVELD1, TSPAN10

Weak evidence from PAR-CLIP, PMID 22100165 (2):
- CBARP (CACN subunit beta associated regulatory protein)
- NDUFA11 (NADH:ubiquinone oxidoreductase subunit A11)

Weak evidence from PAR-CLIP, PMID 23592263 (33):
ARC, BRSK2, C3orf36, CLASP1, CLIP2, CPLX1, CSTF2, DNAH17, EN1, FEM1A, FXYD1, GNAI2, GPAT4, GREM2, HIC2, HOXB8, HOXD3, MELTF, MSI1, NANOS1, PDZD4, PEG10, POU3F3, PRX, RXRB,
SLC47A1, SLC9A3, TOR4A, UNK, VAV3, VGF, WSCD1, ZBTB7B

Weak evidence from PAR-CLIP, PMID 24398324 (2):
MAPK8IP3 PIAS4

Weak evidence from PAR-CLIP, PMID 26701625 (9):
TFAP2A, LINC03040, CELF4, MTSS2, TRMT5, MIDEAS, JUNB, ANKRD23, CEP170B

microRNA: hsa-miR-3960
